Type: peptide

Targets:
- KCa1.1 [KCNMA1] (channel blocker; pIC50 7.7; human; PMID 1730708)
- Kv1.1 [Kcna1] (channel blocker; pIC50 7.4; mouse; PMID 7517498)
- Kv1.3 [Kcna3] (channel blocker; pIC50 9.2; rat; PMID 7517498)

Ligand: kaliotoxin